Possible Homo sapiens genes, matched automatically to the figure's text: RASSF1, TWIST1, CCL2, PCNA, APLNR, CXCR4, STAT3, ICAM1, RRP1B, NCOA6, LDHA, HK2, PHB2, NAMPT, SNAI2, PECAM1, SNAI1, SMAD3, KLF5, VEGFA, ST2, IL33, E2F3, ARG2, BAX, ATG7, BAD, AREG

Caption: HIF signaling pathway and targeted therapy in PH. a The involvement of the HIF signaling pathway in cell proliferation, apoptosis, anti-apoptosis, ECM remodeling, migration, and cell-cell interactions in PH. Hypoxia and Tie2Cre-mediated Egln1 deletion upregulate HIF-1α and HIF-2α, leading to increased ECM protein deposition. In PASMCs, this results in the upregulation of PCNA and intracellular calcium ion concentration, along with the downregulation of Caspase-3/7/9, promoting cell proliferation, migration, and resistance to apoptosis. In PAECs, the same conditions induce the upregulation of Caspase-3, promoting apoptosis. Luteolin, PT2567, PT2385 and anti-CD146 antibody mitigate PH by regulating HIF signaling. b HIF signaling pathway also plays a crucial role in EndMT, glycolysis, inflammation, contraction, and cell-cell interactions in PH. Hypoxia, Su/Hx, and cobalt chloride upregulate HIF-1α and HIF-2α, resulting in metabolic reprogramming (e.g., PDHK), upregulation of IL and COL1, promoting inflammation, EndMT, which influences anti-apoptosis, proliferation, and migration. Conversely, the downregulation of HIF-1α in IPAH patients may lead to PASMC contraction. 2-Methoxyestradiol and apigenin mitigate PH by regulating HIF signaling. PAEC pulmonary artery endothelial cell, PASMC pulmonary artery smooth muscle cell, PAF pulmonary artery fibroblast, HIF-1α hypoxia-inducible factor-1 alpha, HIF-2α hypoxia-inducible factor-2 alpha, COL1 type I collagen, KLF5 Kruppel-like factor 5, Circ-myh8 circ_chr11_67292179-67294612, NF-κB NF-kappaB, PPARγ peroxisome proliferator-activated receptor gamma, STAT3 signal transducer and activator of transcription 3, E2F3 E2F transcription factor 3, HO-1 heme oxygenase-1, Bcl-2 B-cell lymphoma 2, Bax Bcl-2 associated X, ATG7 autophagy-related gene 7, VEGFR-2 vascular endothelial growth factor receptor 2, VEGFA vascular endothelial growth factor A, PCNA proliferating cell nuclear antigen, Arg-2 arginase-2, TSP1 thrombospondin 1, IL-33/ST2 interleukin 33/the suppression of tumorigenicity 2 receptor, NCOA6 nuclear receptor co-activator 6, PHB2 prohibitin 2, RRP1B ribosomal RNA processing 1 homolog B, AREG amphiregulin, EGFR epidermal growth factor receptor, BAD BCL2-associated agonist of cell death, FA focal adhesion, IL-6 interleukin 6, IL-1β interleukin-1beta, Twist1 Twist-related protein 1, ICAM-1 intercellular adhesion molecule-1, CXCR4 C-X-C chemokine receptor 4, SDF-1 stromal cell-derived factor 1, EDN1 endothelin 1, APLNR apelin receptor, NAMPT nicotinamide phosphoribosyltransferase, PECAM1 platelet endothelial adhesion molecule 1, ROS reactive oxygen species, NOX1 NADPH oxidase 1, PKC-α protein kinase C alpha, RASSF1 Ras association domain family 1, Drp1 dynamin-related protein 1, Kv1.5 Kv1.5 channels, PDHK pyruvate dehydrogenase kinase, IPAH diopathic pulmonary arterial hypertension, MLC myosin light chain, ET-1 endothelin-1, SM22 smooth muscle 22, PHD proline hydroxylase, Smad3 small mother against decapentaplegic family member 3, CXCL12 C-X-C chemokine ligand 12, α-SMA α-smooth muscle actin, CCL2 C-C motif ligand 2, CoCl2 cobalt chloride, Su/Hx SU5416-hypoxia, Egln1Tie2 Tie2Cre-mediated Egln1 deletion, PDGF platelet-derived growth factor, Snail Snail family transcriptional repressor, AK4 adenylate kinase 4, VEGF vascular endothelial growth factor, [Ca2+]i intracellular Ca2+ concentrations, miR microRNA, p65 a protein subunit of NF-kappaB, Caspase cysteinyl aspartate specific proteinase, siRNA small interfering RNA, CD146 cluster of differentiation 146, Ca2+ calcium ion, p53 tumor protein p53
Paper: Signaling pathways and targeted therapy for pulmonary hypertension. Joseph Adu-Amankwaah, et al. Signal Transduct Target Ther. 2025;10(NA). PMC12209467, F3
Pathway figure: HIF signaling pathway and targeted therapy in PH
